IDE: pathway-derived functional interactions
Reactome functional interaction network. Organism: Homo sapiens.

- IDE is functionally linked, without direction, to [same complex, shared input] PEX10, PEX12, PEX13, PEX14, PEX2, PEX5.